cyanuric acid degradation II

Organisms with evidence: Paracidovorax citrulli, Rhizobium johnstonii 3841, Pseudomonas sp. ADP, Saccharomyces cerevisiae, Mycosarcoma maydis
Source: MetaCyc
The source copy stores no step order; order and directions below are inferred from shared metabolites.

Identifier: PWY-5169
Synonyms: cyanuric acid degradation
Pathway class: Cyanurate Degradation
Part of: superpathway of atrazine degradation
Expected taxonomic range: Fungi; Pseudomonadota

Steps:
1. cyanuric acid + H2O => 1-carboxybiuret + H+ (EC 3.5.2.15; RXN-20062)
   enzyme: cyanuric acid amidohydrolase [Acidovorax citrulli], encoded by trzD (P0A3V5); inhibited by Zn2+, barbiturate (competitive)
   enzyme: cyanuric acid amidohydrolase [Rhizobium leguminosarum], encoded by atzD (pRL100353)
   enzyme: cyanuric acid amidohydrolase [Pseudomonas sp. ADP], encoded by atzD (AOX63_31675); inhibited by barbiturate (competitive)
2. 1-carboxybiuret + H+ => biuret + CO2 (RXN-20066; spontaneous)
3. biuret + H2O => urea-1-carboxylate + ammonium (EC 3.5.1.84; RXN-8930)
   enzyme: biuret amidohydrolase, gene not recorded
   enzyme: biuret amidohydrolase [Rhizobium leguminosarum], encoded by biuH (pRL100352); inhibited by iodoacetamide, N-ethylmaleimide
4. urea-1-carboxylate + H2O => 2 carbamate + H+ (RXN-20065)
   enzyme: allophanate hydrolase [Pseudomonas sp. ADP], encoded by atzF (Q936X2)
   enzyme: allophanate hydrolase [Rhizobium leguminosarum], encoded by atzF (Q1M8E8)
   enzyme: allophanate hydrolase [Saccharomyces cerevisiae], encoded by DUR1,2 (YBR208C)
5. carbamate + 2 H+ => CO2 + ammonium (EC 4.2.1.104; RXN0-5222; spontaneous)
   enzyme: cyanase [Ustilago maydis], encoded by cyn1 (UMAG_11378)

Genes (6): trzD, atzD, biuH, atzF, DUR1,2, cyn1
